Relations of Homo sapiens SEM1 in Comparative Toxicogenomics Database, through Pathway Commons
Gene-to-gene relations here were derived automatically, often by joining two papers through a shared chemical. They need not mean that one gene acts on the other.

SEM1 has its expression controlled by INS [PMID 28628672].
SEM1 is affected by 3-isobutyl-1-methyl-7H-xanthine [PMID 28628672]; Arsenic Trioxide [PMID 18922899]; CD437 [PMID 12958071]; Copper [PMID 24690739]; Resveratrol [PMID 23557933]; Selenium [PMID 19244175]; aflatoxin B1 [PMID 27153756]; antimycin A [PMID 33512557]; benzo[a]pyrene [PMID 27901495]; bicalutamide [PMID 16631469]; bisphenol A [PMID 30903817, 31715268, 33221593, 35041872, 35598803]; bisphenol F [PMID 28628672]; chloropicrin [PMID 26352163]; cisplatin [PMID 30871063]; crocidolite asbestos [PMID 29523930]; cyclosporin A [PMID 20106945, 25562108]; dexamethasone [PMID 28628672]; dicrotophos [PMID 28302478]; disodium selenite [PMID 18175754]; disulfiram [PMID 24690739]; fulvestrant [PMID 31601247]; indometacin [PMID 28628672]; isobutanol [PMID 29432896]; phenobarbital [PMID 19159669]; phorbol 13-acetate 12-myristate [PMID 18922899].
SEM1 is affected by picoxystrobin [PMID 33512557]; rotenone [PMID 33512557]; sodium arsenite [PMID 29361514, 34032870]; sunitinib [PMID 31533062]; valproic acid [PMID 23179753, 27188386, 29154799].